MNXR187485: cis,cis-delta17,29-3-oxo-C48:2-[acyl-carrier protein] synthase

Reaction: O-[S-(15Z,27Z-hexatetracontadienoylpantetheine)-4'-phosphoryl]-L-serine residue (MNXM11026) + Malonyl-acyl-carrierprotein- (MNXM731940) = O-[S-3-oxo-(17Z,29Z-octatetracontadienoylpantetheine)-4'-phosphoryl]-L-serine residue (MNXM11031) + CO2 (MNXM13) + ACP (MNXM740696)
Not balanced or not checked.

The same reaction in each source database:
- ModelSEED rxn47514 (cis,cis-delta17,29-3-oxo-C48:2-[acyl-carrier protein] synthase): Malonyl-acyl-carrierprotein- + a cis,cis-delta15,27-C46:2-[acp] = CO2 + ACP + a cis,cis-delta17,29-3-oxo-C48:2-[acp]
